Curated chemical-gene interactions, Comparative Toxicogenomics Database
Organism: Tanichthys albonubes

The compound results in increased expression of mRNA:
- ESR1, ESR2A, ESR2B (PMID 36311250)

The compound results in increased expression of protein:
- ESR1 (PMID 36311250)

Compound: bisphenol A (MeSH C006780)
